Organism: Pasteurellales
Source: RegPrecise 3
Regulator type: Transcription factor
Regulation mode: repressor (activator)
Genomes: Haemophilus influenzae Rd KW20 (1 genes); Mannheimia succiniciproducens MBEL55E (2 genes); Haemophilus somnus 2336 (4 genes); Haemophilus ducreyi 35000HP (2 genes); Pasteurella multocida subsp. multocida str. Pm70 (2 genes); Actinobacillus succinogenes 130Z (2 genes); Actinobacillus pleuropneumoniae serovar 7 str. AP76 (2 genes); Haemophilus parasuis SH0165 (1 genes); Aggregatibacter aphrophilus NJ8700 (3 genes)
Most common sites: GACTGCTCCGACAAGTT, AACTGGTCTGAACAGAT, TACTGGTCTGAACTCTT, AACTGATCTGACCTCTT, TACTAATCCGACCACTT, GACTGCTCCGATAAGTT

Regulated gene orthologs, most conserved first:
- fabA (3-hydroxydecanoyl-[acyl-carrier-protein] dehydratase (EC 4.2.1.60)): 8 of 9 genomes (HI1325, MS1194, HSM_1385, HD0181, PM0484, Asuc_1443, APP7_1976, NT05HA_0871)
- fadL (Long-chain fatty acid transport protein): 8 of 9 genomes (MS0638, HSM_0477, HD1078, PM1069, Asuc_1905, APP7_0991, HAPS_0037, NT05HA_0160)

Regulog: FadR - Pasteurellales
Biological process: Fatty acid degradation
Effector: Palmitoyl-CoA; Oleoyl-CoA
Regulator family: GntR/Others
